Pathway figure: Deduced pathway from siroheme to d1 and heme
Paper: Molecular hijacking of siroheme for the synthesis of heme and d1 heme. Shilpa Bali, et al. Proc Natl Acad Sci U S A. 2011 Nov 8;108(45):18260-18265. PMC3215036, F3
Candidate Homo sapiens genes, from OCR of the figure and alias matching: LYST

Caption: Deduced pathway from siroheme to d1 and heme. (A) The corrected modified tetrapyrrole pathway is shown with siroheme now acting as an intermediate for heme and d1 heme synthesis. This pathway can be compared to C. (B) The branched pathway from siroheme to d1 and heme is shown together with the enzymes that are thought to be involved with each particular step. Didecarboxysiroheme is generated from siroheme by the sequential decarboxylation of the side chains attached to C12 and C18. For d1synthesis, didecarboxysiroheme is modified by replacement of the propionate side chains at C3 and C8 with oxo groups in a reaction likely catalyzed by NirJ to generate a pre-d1 intermediate, which is converted into d1 by the introduction of a double bond on the propionate side chain on C17. For heme synthesis, didecarboxysiroheme is modified by the action of AhbC to remove the acetic acid side chains attached to C2 and C7 to give Fe-coproporphyrin. This intermediate is converted into heme by AhbD through the oxidative decarboxylation of propionate side chains on C3 and C8.
